MNXR194046: reaction in the MetaNetX namespace

Reaction: AH2 (MNXM1105763) + gibberellin A12 (MNXM496901) = A (MNXM35) + gibberellin A12 aldehyde (MNXM525869) + H2O (WATER)
Not balanced or not checked.
Compounds:
- AH2 (MNXM1105763; chebi:17499), H4*, charge 0, SMILES [H][*]([H])([H])[H]
- gibberellin A12 (MNXM496901; chebi:58627), C20H26O4, charge -2, SMILES C=C1C[C@]23C[C@H]1CC[C@H]2[C@]1(C)CCC[C@@](C)(C(=O)[O-])[C@H]1[C@@H]3C(=O)[O-]
- A (MNXM35; chebi:13193), H4*, charge 0, SMILES [H][*]([H])([H])[H]
- gibberellin A12 aldehyde (MNXM525869; chebi:57432), C20H27O3, charge -1, SMILES C=C1C[C@]23C[C@H]1CC[C@H]2[C@]1(C)CCC[C@@](C)(C(=O)[O-])[C@H]1[C@@H]3C=O
- H2O (WATER; mnx:WATER), H2O, charge 0, SMILES [H]O[H]

The same reaction in each source database:
- Rhea 18785: gibberellin A12 aldehyde + A + H2O = gibberellin A12 + AH2 + H(+)
